An enzyme class
Reactions measured:
- NAD+ + D-chiro-Inositol <-> NADH + H+ + 2D-2,3,5/4,6-Pentahydroxycyclohexanone

EC 1.1.1.369, D-chiro-inositol 1-dehydrogenase (SABIO-RK enzyme)
Other names: DCI 1-dehydrogenase
Class: Oxidoreductases > Acting on the CH-OH group of donors > With NAD(+) or NADP(+) as acceptor